EC 4.2.3.76: (+)-delta-selinene synthase (BRENDA)
Reaction: (2E,6E)-farnesyl diphosphate = (+)-delta-selinene + diphosphate
Class: Lyases > Carbon-oxygen lyases > Acting on phosphates
MetaCyc pathways: oleoresin sesquiterpene volatiles biosynthesis

Protein in Abies grandis: ag4 (O64404) [Little 2002, Steele 1998]
Reaction and mechanism in Abies grandis: (2E,6E)-farnesyl diphosphate = (+)-delta-selinene + diphosphate (enzyme utilizes both cisoid and transoid-nerolidyl diphosphate as cyclization intermediates) [Steele 1998]
Substrates and products in Abies grandis: (2E,6E)-farnesyl diphosphate -> (+)-delta-selinene + diphosphate (product: main products are 12.3% delta-selinene, 17.2% germacrene A, 14.2% germacrene C, 33.2% germacrene B) [Little 2002]; (2E,6E)-farnesyl diphosphate -> (+)-delta-selinene + diphosphate (product: main products are 25.3% delta-selinene, 17.4% (E,E)-germacrene B, 9.7% guaia-6,9-diene, plus 31 further products. Most of the germacrenes produced bear a trans-C2,C3-double bond, revealing the transoid nature of the nerolidyl diphosphate intermediate) [Steele 1998]
Variants in Abies grandis: D331A (mutation results in main products 24.6% delta-amorphene, 12.9 beta-bisabolene, 22.0% germacrene A) [Little 2002]; D331E (mutation results in main products 16.6% beta-bisabolene, 29.3% germacrene A, 9.3% alpha-bisabolene) [Little 2002]; D475A (mutation results in main products 16.6% beta-bisabolene, 29.1% germacrene A, 8.8% alpha-bisabolene) [Little 2002]; D475E (mutation results in main products 13.4% siberene, 27.4% amorphene, 9.1% beta-bisabolene, 10.9% germacrene A) [Little 2002]; D475N (mutation results in main products 16.8% siberene, 34.7% amorphene, 8.2% beta-bisabolene, 6.8% germacrene A) [Little 2002]; D566N (mutation results in main products 20.6% beta-bisabolene, 29.1% germacrene A, 8.4% alpha-bisabolene) [Little 2002]; H16A (mutation results in main products 2.0% delta-selinene, 19.5% germacrene A, 33.7% germacrene C, 21.9% germacrene B) [Little 2002]; H17A (mutation results in main products 1.5% delta-selinene, 19.8% germacrene A, 34.0% germacrene C, 21.8% germacrene B) [Little 2002]; truncation at residue R11 results in main products 8.7% delta-selinene, 17.7% germacrene A, 21.8% germacrene C, 32.4% germacrene B. Truncation at residue H16 results in main products 1.8% delta-selinene, 17.0% germacrene A, 27.6% germacrene C, 19.7% germacrene B, 18.0% gamma-humulene. Truncation at residue W21 results in main products 23.4% beta-bisabolene, 24.4% germacrene A, 15.2% germacrene C, 4.7% germacrene B, 26.4% gamma-humulene [Little 2002]; R11A (mutation results in main products 2.5% delta-selinene, 18.2% germacrene A, 33.2% germacrene C, 26.5% germacrene B) [Little 2002]; R12A (mutation results in main products 3.4% delta-selinene, 17.7% germacrene A, 35.8% germacrene C, 28.1% germacrene B) [Little 2002]; Y552F (mutation results in main products 9.1% dleta-selinene, 17.0% germacrene A, 22.9% germacrene C, 33.4% germacrene B) [Little 2002]
Subunits in Abies grandis: X * 67600, calculated [Steele 1998]
Molecular weight in Abies grandis: 67600 Da (X * 67600, calculated) [Steele 1998]
Cloning in Abies grandis: expression in Escherichia coli [Little 2002]
Purification in Abies grandis: partial [Little 2002]

References:
[Little 2002] Little, D.B.; Croteau, R.B. Alteration of product formation by directed mutagenesis and truncation of the multiple-product sesquiterpene synthases delta-selinene synthase and gamma-humulene synthase (2002), Arch. Biochem. Biophys., 402, 120-135.
[Steele 1998] Steele, C.L.; Crock, J.; Bohlmann, J.; Croteau, R. Sesquiterpene synthases from grand fir (Abies grandis). Comparison of constitutive and wound-induced activities, and cDNA isolation, characterization, and bacterial expression of delta-selinene synthase and gamma-humulene synthase (1998), J. Biol. Chem., 273, 2078-2089.